Pathway figure: TGFB signaling pathway
Paper: The transcriptome of human oocytes. Arif Murat Kocabas, et al. Proc Natl Acad Sci U S A. 2006 Sep 19;103(38):14027-14032. PMC1599906, Fig. 3
Possible Homo sapiens genes, matched automatically to the figure's text: BMP2, BMP4, BMP7, NODAL, GRB2, SMAD2, SMAD3, SMAD5, SMAD1, SMAD6, SMAD7, SMAD4, HDAC1, TF

Caption: TGF-β signaling pathway. Genes shown in red are differentially up-regulated in human oocytes.
